KE8 : Increase, Vascular Resistance
Key event 951, AOP-Wiki

Level of organisation: Organ
Organ: circulatory system
Component: process increased systemic vascular resistance (MP:0004878), action increased
Upstream events: KE7 : Impaired, Vasodilation
Downstream events: Hypertension
Taxa (evidence): Homo sapiens (high), Rattus norvegicus (low)
Life stages: All life stages (high)
Sex: Unspecific (high)

Part of:
- Peptide Oxidation Leading to Hypertension (AOP 149, as key event)

How it works:
Vascular resistance is the resistance to blood flow in the circulatory system (Siddiqui, 2011). Systemic vascular resistance (SVR), also known as total peripheral resistance, refers specifically to the resistance to blood flow offered by the peripheral circulation. Vasodilation decreases SVR while vasoconstriction or impaired vasodilation increases SVR.

How it is measured or detected:
Vascular resistance cannot be measured by any direct means, but can be calculated using a formula: (mean arterial pressure minus mean right arterial pressure) divided by cardiac output (Siddiqui 2011).

Taxonomic applicability:
Increased SVR was observed in humans, pigs and rats (Siddiqui 2011, Dikalova et al. 2016,

References:
Siddiqui, A. (2011). Effects of Vasodilation and Arterial Resistance on Cardiac Output. J. Clin. Exp. Cardiol. 02.
Dikalova A, Aschner JL, Kaplowitz MR, Summar M, Fike CD. Tetrahydrobiopterin oral therapy recouples eNOS and ameliorates chronic hypoxia-induced pulmonary hypertension in newborn pigs. Am J Physiol Lung Cell Mol Physiol. 2016, 1;311(4):L743-L753.